# Down syndrome
KEGG disease H01552
Also called: Trisomy 21
Category: Chromosomal abnormality

Down syndrome (DS), a genetic condition characterized by mental retardation and distinctive facial appearance, is caused by trisomy of chromosome 21 (HSA21). Down syndrome (DS) is the most common chromosomal malformation in newborns. Throughout the world, the overall prevalence of DS is 1 per 1,000 live births, although in recent years this figure has been increasing. Roughly 95% of cases of DS are due to the presence of an extra (third) copy of HSA21. Most often, the non-disjunction event leading to DS occurs in maternal meiosis I. In about 5% of patients, 1 copy is translocated to another acrocentric chromosome, most often chromosome 14 or 21. In 2 to 4% of cases with free trisomy 21 there is recognizable mosaicism for a trisomic and a normal cell line. DS occurs at a much higher incidence in older mothers. Nonetheless, the vast majority of DS births are to younger mothers. Clinical and experimental studies have shown that age independent DNA hypo-methylation is associated with chromosomal instability and abnormal segregation. Recent studies have linked the increased frequency of polymorphism of methylenetetrahydrofolate reductase (MTHFR) and methionine synthase gene (MTRR) in mothers with DS child. The phenotypic features of DS are quite variable from person to person and include learning disability, heart defects, early-onset Alzheimer's disease and childhood leukaemia. This phenotypic variation is likely to be caused by a combination of environmental and genetic causes. Genetic polymorphisms in both Hsa21 and non-Hsa21 genes may account for much of this variation. Trisomy of Hsa21 has a significant impact on the development of many tissues, most notably the heart and the brain. A recent paper has suggested that RCAN1 and DYRK1A, localized in the Down syndrome critical region (DSCR) of HSA21, may have an impact on the development of multiple tissues.

Genes:
RCAN1 (regulator of calcineurin 1)
DYRK1A (dual specificity tyrosine phosphorylation regulated kinase 1A)
MTHFR (maternal polymorphism) (methylenetetrahydrofolate reductase)
MTRR (maternal polymorphism) (5-methyltetrahydrofolate-homocysteine methyltransferase reductase)

Classification:
Human diseases > Other congenital disorders > Chromosomal abnormalities
Human diseases in ICD-11 classification > 20 Developmental anomalies > Chromosomal anomalies, excluding gene mutations > LD40  Complete trisomies of the autosomes

Cross-references:
ICD-11: LD40.0
ICD-10: Q90
MeSH: D004314
OMIM: 190685

References:
Wiseman FK et al. Down syndrome--recent progress and future prospects. Hum Mol Genet 18:R75-83 (2009) doi:10.1093/hmg/ddp010
Sommer C and Henrique-Silva F. Trisomy 21 and Down syndrome: a short review. Braz J Biol 68:447-52 (2008) doi:10.1590/S1519-69842008000200031
Asim A et al. "Down syndrome: an insight of the disease". J Biomed Sci 22:41 (2015) PMID:26062604 [gene, marker]
Birger Y and Izraeli S. DYRK1A in Down syndrome: an oncogene or tumor suppressor? J Clin Invest 122:807-10 (2012) doi:10.1172/JCI62372
Sheth JJ and Sheth FJ. Gene polymorphism and folate metabolism: a maternal risk factor for Down syndrome. Indian Pediatr 40:115-23 (2003) PMID:12626825 [maternal polymorphism]
Harrison G and Goldie D. Second-trimester Down's syndrome serum screening: double, triple or quadruple marker testing? Ann Clin Biochem 43:67-72 (2006) PMID:16390612 [marker]
Zhang H et al. Non-invasive prenatal testing for trisomies 21, 18 and 13: clinical experience from 146,958 pregnancies. Ultrasound Obstet Gynecol 45:530-8 (2015) PMID:25598039 [marker]
